Organism: Burkholderia mallei (strain NCTC 10247)

Sub-pathway: L-histidine from 5-phospho-alpha-D-ribose 1-diphosphate
Step 1 of 9: ATP phosphoribosyltransferase, gene hisG (BMA10247_2766), UniProt A3MPV1, EC 2.4.2.17
  1-(5-phospho-beta-D-ribosyl)-ATP + diphosphate = 5-phospho-alpha-D-ribose 1-diphosphate + ATP [RHEA:18473]
  Location: Cytoplasm
  Evidence for the pathway: by sequence model
Step 1 of 9: ATP phosphoribosyltransferase regulatory subunit, gene hisZ (BMA10247_1096), UniProt A3MK64
  Location: Cytoplasm
  Function: Required for the first step of histidine biosynthesis. May allow the feedback regulation of ATP phosphoribosyltransferase activity by histidine.
  Evidence for the pathway: by sequence model
Step 2 of 9: Phosphoribosyl-ATP pyrophosphatase, gene hisE (BMA10247_2757), UniProt A3MPU2, EC 3.6.1.31
  1-(5-phospho-beta-D-ribosyl)-ATP + H2O = 1-(5-phospho-beta-D-ribosyl)-5'-AMP + diphosphate + H(+) [RHEA:22828]
  Location: Cytoplasm
  Evidence for the pathway: by sequence model
Step 3 of 9: Phosphoribosyl-AMP cyclohydrolase, gene hisI (BMA10247_2758), UniProt A3MPU3, EC 3.5.4.19
  1-(5-phospho-beta-D-ribosyl)-5'-AMP + H2O = 1-(5-phospho-beta-D-ribosyl)-5-[(5-phospho-beta-D-ribosylamino)methylideneamino]imidazole-4-carboxamide [RHEA:20049]
  Cofactors: Mg(2+), Zn(2+)
  Location: Cytoplasm
  Function: Catalyzes the hydrolysis of the adenine ring of phosphoribosyl-AMP.
  Evidence for the pathway: by sequence model
Step 4 of 9: 1-(5-phosphoribosyl)-5-[(5-phosphoribosylamino)methylideneamino] imidazole-4-carboxamide isomerase, gene hisA (BMA10247_2760), UniProt A3MPU5, EC 5.3.1.16
  1-(5-phospho-beta-D-ribosyl)-5-[(5-phospho-beta-D-ribosylamino)methylideneamino]imidazole-4-carboxamide = 5-[(5-phospho-1-deoxy-D-ribulos-1-ylimino)methylamino]-1-(5-phospho-beta-D-ribosyl)imidazole-4-carboxamide [RHEA:15469]
  Location: Cytoplasm
  Evidence for the pathway: by sequence model
Step 5 of 9: Imidazole glycerol phosphate synthase subunit HisF, gene hisF (BMA10247_2759), UniProt A3MPU4, EC 4.3.2.10
  5-[(5-phospho-1-deoxy-D-ribulos-1-ylimino)methylamino]-1-(5-phospho-beta-D-ribosyl)imidazole-4-carboxamide + L-glutamine = D-erythro-1-(imidazol-4-yl)glycerol 3-phosphate + 5-amino-1-(5-phospho-beta-D-ribosyl)imidazole-4-carboxamide + L-glutamate + H(+) [RHEA:24793]
  Location: Cytoplasm
  Function: IGPS catalyzes the conversion of PRFAR and glutamine to IGP, AICAR and glutamate. The HisF subunit catalyzes the cyclization activity that produces IGP and AICAR from PRFAR using the ammonia provided by the HisH subunit.
  Evidence for the pathway: by sequence model
Step 6 of 9: Imidazoleglycerol-phosphate dehydratase, gene hisB (BMA10247_2763), UniProt A3MPU8, EC 4.2.1.19
  D-erythro-1-(imidazol-4-yl)glycerol 3-phosphate = 3-(imidazol-4-yl)-2-oxopropyl phosphate + H2O [RHEA:11040]
  Location: Cytoplasm
  Evidence for the pathway: by sequence model

Pathway: L-histidine biosynthesis (amino-acid biosynthesis) in Burkholderia mallei (strain NCTC 10247).
